A glycan

Properties:
  Composition: (GalNAc)1 (GlcA)2 (GlcNAc)1 (Man)1 (Rib-ol)2 (Xyl)2 (*)1 (P)3 (Ser/Thr)1

Pathways:
  Mannose type O-glycan biosynthesis (map00515)
  Metabolic pathways (map01100)

This glycan is (GalNAc)1 (GlcA)2 (GlcNAc)1 (Man)1 (Rib-ol)2 (Xyl)2 (*)1 (P)3 (Ser/Thr)1.
KEGG glycan G13099
